Automatic matches of the figure's words to Homo sapiens gene names (unchecked): PDC, CD40, CD70, CD4, CD27, TH, CCR7, CCL4, CCL5, CGAS, CXCL10, XCR1, CXCL9

Caption: Mechanisms and Roles of cGAS-STING Pathway in Regulating DC Subpopulations for Antitumor Immunity. This figure illustrates the activation mechanisms of the cGAS-STING signaling pathway in different DC subpopulations (pDCs, cDC1, and cDC2) and its impact on tumor immunity. After tumor-derived DNA enters the cytoplasm of DCs, it activates the cGAS-STING pathway, inducing the production of IFN-I, which in turn promotes the maturation of DC subpopulations and T cell activation. Specifically, pDCs sense tumor-derived DNA through the intracellular cGAS-STING pathway, inducing the production of IFN-I and subsequently activating downstream immune responses. However, in the TIME, the STING signaling pathway in pDCs may be inhibited, leading to immune evasion. cDC1 is a key cell type for initiating CD8+ T cell activation. The nanoparticle STING agonist PolySTING can specifically activate the STING-IFN-I signaling axis in cDC1, enhancing its ability to cross-present antigens and driving CD8+ T cell-mediated antitumor immune responses. Additionally, IFN-I secreted by a subset of activated CD4+ T cells can enhance the activation capacity of cDC1 towards CD8+ T cells. cDC2 plays a central role in initiating the naïve CD4+ T cell immune response. The combination of the STING agonist ADU-S100 with anti-TIM-3 immune checkpoint blockade therapy can promote cDC2 maturation and functional optimization, leading to enhanced CD4+ T cell activation and tumor infiltration
Paper: Demystifying the cGAS-STING pathway: precision regulation in the tumor immune microenvironment. Qingyang Wang, et al. Mol Cancer. 2025;24(NA). PMC12160120, F2
Pathway figure: Mechanisms and Roles of cGAS-STING Pathway in Regulating DC Subpopulations for Antitumor Immunity
